A human disease entry

## Genes
- PRKAG2 (protein kinase AMP-activated non-catalytic subunit gamma 2)

## Pathways
- AMPK signaling pathway (hsa04152)
- Apelin signaling pathway (hsa04371)

The disease described above: Wolff-Parkinson-White (WPW) syndrome
KEGG disease H01154
Also called: Preexcitation syndrome
Category: Cardiovascular disease

Wolff-Parkinson-White (WPW) syndrome is the most common cause of ventricular pre-excitation, a condition where all or part of the ventricle is excited earlier than would normally be expected, often leading to ventricular fibrillation and sudden cardiac death. It was recently discovered that mutations in PRKAG2, that encodes a subunit of the AMP-activated protein kinase, is responsible for WPW syndrome.

## Classification
- Human diseases in ICD-11 classification > 11 Diseases of the circulatory system > Cardiac arrhythmia > Supraventricular rhythm disturbance > BC81  Supraventricular tachyarrhythmia

## Comment
- The use of Verapamil [DG:DG00329] or Digoxin [DR:D00298] for long-term therapy appears to be contraindicated for many patients with WPW syndrome.

## Cross-references
- ICD-11: BC81.4
- MeSH: D014927
- OMIM: 194200

## References
- Sternick EB et al. Clinical, electrocardiographic, and electrophysiologic characteristics of patients with a fasciculoventricular pathway: the role of PRKAG2 mutation. Heart Rhythm 8:58-64 (2011) doi:10.1016/j.hrthm.2010.09.081
- Light PE. Familial Wolff-Parkinson-White Syndrome: a disease of glycogen storage or ion channel dysfunction? J Cardiovasc Electrophysiol 17 Suppl 1:S158-S161 (2006) doi:10.1111/j.1540-8167.2006.00399.x
- Redfearn DP et al. Use of medications in Wolff-Parkinson-White syndrome. Expert Opin Pharmacother 6:955-63 (2005) doi:10.1517/14656566.6.6.955
